Organism: Shewanella piezotolerans (strain WP3 / JCM 13877)

Sub-pathway: isopentenyl diphosphate from 1-deoxy-D-xylulose 5-phosphate
Step 1 of 6: 1-deoxy-D-xylulose 5-phosphate reductoisomerase, gene dxr (swp_3515), UniProt B8CQ79, EC 1.1.1.267
  1-deoxy-D-xylulose 5-phosphate + NADPH + H(+) => 2-C-methyl-D-erythritol 4-phosphate + NADP(+) [RHEA:13717]
  Cofactors: Mg(2+), Mn(2+)
  Function: Catalyzes the NADPH-dependent rearrangement and reduction of 1-deoxy-D-xylulose-5-phosphate (DXP) to 2-C-methyl-D-erythritol 4-phosphate (MEP).
  Evidence for the pathway: by sequence model
Step 2 of 6: 2-C-methyl-D-erythritol 4-phosphate cytidylyltransferase, gene ispD (swp_1358), UniProt B8CJP8, EC 2.7.7.60
  2-C-methyl-D-erythritol 4-phosphate + CTP + H(+) = 4-CDP-2-C-methyl-D-erythritol + diphosphate [RHEA:13429]
  Evidence for the pathway: by sequence model
Step 3 of 6: 4-diphosphocytidyl-2-C-methyl-D-erythritol kinase, gene ispE (swp_3895), UniProt B8CQV5, EC 2.7.1.148
  4-CDP-2-C-methyl-D-erythritol + ATP = 4-CDP-2-C-methyl-D-erythritol 2-phosphate + ADP + H(+) [RHEA:18437]
  Evidence for the pathway: by sequence model
Step 4 of 6: 2-C-methyl-D-erythritol 2,4-cyclodiphosphate synthase, gene ispF (swp_1359), UniProt B8CJP9, EC 4.6.1.12
  4-CDP-2-C-methyl-D-erythritol 2-phosphate = 2-C-methyl-D-erythritol 2,4-cyclic diphosphate + CMP [RHEA:23864]
  Cofactors: a divalent metal cation
  Evidence for the pathway: by sequence model
Step 5 of 6: 4-hydroxy-3-methylbut-2-en-1-yl diphosphate synthase (flavodoxin), gene ispG (swp_1451), UniProt B8CKR1, EC 1.17.7.3
  (2E)-4-hydroxy-3-methylbut-2-enyl diphosphate + oxidized [flavodoxin] + H2O + 2 H(+) = 2-C-methyl-D-erythritol 2,4-cyclic diphosphate + reduced [flavodoxin] [RHEA:43604]
  Cofactors: [4Fe-4S] cluster
  Evidence for the pathway: by sequence model

Pathway: isopentenyl diphosphate biosynthesis via DXP pathway (isoprenoid biosynthesis) in Shewanella piezotolerans (strain WP3 / JCM 13877).
